EC 3.5.4.16: GTP cyclohydrolase I (BRENDA) (part 2 of 5)
Reaction: GTP + H2O = formate + 7,8-dihydroneopterin 3'-triphosphate

Substrates and products:
- GCH-1 interacts with many signal transduction proteins such as receptors (NKG2-A/B-actvating NK receptor and latrophilin-2), kinase (Death-associated protein kinase 3), adaptors (Rho-GTPase-activating protein 7 and Rho-guanine nucleotide exchange factor 3) and transcriptional factors (ATF-6 alpha and interferon regulatory factor 1); Rattus norvegicus [Du 2009b]
- enzyme is complexed with the GTP cyclohydrolase I feedback regulatory protein, i.e. GFRP, in a ratio of 1:2, complex formation is induced by phenylalanine and (6R)-L-erythro-5,6,7,8-tetrahydrobiopterin; Rattus norvegicus [Maita 2002]
- enzyme is complexed with the GTP cyclohydrolase I feedback regulatory protein, i.e. GFRP, in a ratio of 1:2, complex formation is induced by phenylalanine and (6R)-L-erythro-5,6,7,8-tetrahydrobiopterin, i.e. BH4; Rattus norvegicus [Yoneyama 2001]
- no activity towards dGTP, ATP, GMP, ITP, fapy-GTP, or 7-methyl-GTP; Methanocaldococcus jannaschii, Methanocaldococcus jannaschii MJ0775 [Grochowski 2007]
- 2-amino-5-formylamino-6-ribofuranosylamino-4(3H)-pyrimidinone triphosphate + H2O -> formate + 2-amino-4-hydroxy-6-(erythro-1,2,3-trihydroxypropyl)-dihydropteridine triphosphate (substrate is the reaction intermediate of the overall reaction); Escherichia coli [Rebelo 2003]
- beta,gamma-methyleneguanosine 5'-triphosphate + H2O -> dihydroneopterin 2',3'-cyclic phosphate + ?; Methanocaldococcus jannaschii, Methanocaldococcus jannaschii MJ0775 [Grochowski 2007]
- beta-gamma-methyleneguanosine 5'-triphosphate + H2O -> beta-gamma-methylene-7,8-dihydroneopterin 3'-triphosphate + formate; Escherichia coli [Ferre 1984]
- GDP + H2O -> dihydroneopterin 2',3'-cyclic phosphate + ?; Methanocaldococcus jannaschii, Methanocaldococcus jannaschii MJ0775 [Grochowski 2007]
- GDP + H2O -> formate + 2-amino-4-hydroxy-6-(erythro-1,2,3-trihydroxypropyl)-dihydropteridine diphosphate (product: i.e. dihydroneopterin 3'-triphosphate); Thermus thermophilus, Thermus thermophilus HB8 / ATCC 27634 / DSM 579 [Tanaka 2005]
- GTP + H2O -> dihydroneopterin triphosphate + formate; Escherichia coli [Lee 2002]
- GTP + H2O -> formate + 2-amino-4-hydroxy-6-(erythro-1,2,3-trihydroxypropyl)-dihydropteridine triphosphate; Homo sapiens, Escherichia coli, Rattus norvegicus, Drosophila melanogaster, Mammalia, Lactiplantibacillus plantarum, Geobacillus stearothermophilus, Serratia indica, Comamonas sp., Gallus gallus, Spinacia oleracea, Mus musculus, Streptomyces tubercidicus, Bacillus subtilis, Arabidopsis thaliana, Solanum lycopersicum, Papilio xuthus, Bos taurus, Haloferax volcanii, Neisseria gonorrhoeae [Schoedon 1987, Ferre 1986, Sawada 1986, Blau 1986, Weisberg 1986, Blau 1985, Blau 1984, Ferre 1984, Suzuki 1979, Yim 1976, Kohashi 1980, Kobashi 1976, Cone 1974, Burg 1968, Sohta 1997, Hatakeyama 1992, Xie 1998, Yoneyama 1997, Milstien 1996, Cha 1991, Sakamoto 1996, Yoo 1998, Suzuki 1999, Schmid 1992, De Saizieu 1995]
- GTP + H2O -> formate + 2-amino-4-hydroxy-6-(erythro-1,2,3-trihydroxypropyl)-dihydropteridine triphosphate; further papers [Hattori 1993, Schoedon 1992, Bracher 2001, Maita 2004, Auerbach 2000, Basset 2002, Hung 2004, Fujiwara 2004, Christensen 2005, Futahashi 2006, Kolinsky 2004, Serova 2006, Gibson 2004, Seujange 2008, Wang 2008b, Peterson 2009, Phillips 2008, Bowling 2008, Tatham 2009, Chavan 2009, Chiarini 2009, Nandi 2008, Sankaran 2009]
- GTP + H2O -> formate + 2-amino-4-hydroxy-6-(erythro-1,2,3-trihydroxypropyl)-dihydropteridine triphosphate (complex series of reaction steps); Nocardia iowensis, Nocardia iowensis NRRL 5646 [He 2004]
- GTP + H2O -> formate + 2-amino-4-hydroxy-6-(erythro-1,2,3-trihydroxypropyl)-dihydropteridine triphosphate (cyclization to dihydroneopterin triphosphate; product: i.e. dihydroneopterin triphosphate); Escherichia coli [Rebelo 2003]
- GTP + H2O -> formate + 2-amino-4-hydroxy-6-(erythro-1,2,3-trihydroxypropyl)-dihydropteridine triphosphate (product: i.e. dihydroneopterin 3'-triphosphate); Thermus thermophilus, Thermus thermophilus HB8 / ATCC 27634 / DSM 579 [Tanaka 2005]
- GTP + H2O -> formate + 2-amino-4-hydroxy-6-(erythro-1,2,3-trihydroxypropyl)-dihydropteridine triphosphate (substrate needs to be Mg2+-free); Homo sapiens [Suzuki 2004]
- GTP + H2O -> formate + 2-amino-4-hydroxy-6-(erythro-1,2,3-trihydroxypropyl)dihydropteridine triphosphate; Rattus norvegicus, Methanocaldococcus jannaschii, Methanocaldococcus jannaschii MJ0775, Mus musculus, Mus musculus C57BL/6, Drosophila melanogaster, Homo sapiens [Serova 2006, Grochowski 2007, Eells 2006, Liao 2007, Funderburk 2006, Zhang 2007]
- GTP + H2O -> formate + 7,8-dihydro-D-neopterin 2',3'-cyclic phosphate + diphosphate; Methanocaldococcus jannaschii [Grochowski 2007]
- GTP + H2O -> formate + 7,8-dihydroneopterin 3'-triphosphate; Rattus norvegicus [Higgins 2011]
- GTP + H2O -> formate + D-erythro-dihydroneopterin triphosphate; Rattus norvegicus [Maita 2002, Yoneyama 2001]
- GTP + H2O -> formate + D-erythro-dihydroneopterin triphosphate (enzyme catalyzed opening of the imidazole ring of GTP, kinetically competent reaction intermediate is 2-amino-5-formylamino-6-ribosylamino-4(3H)-pyrimidinone); Escherichia coli [Schramek 2002]
- GTP + H2O <=> 2-amino-5-formylamino-6-ribosylamino-4(3H)-pyrimidinone triphosphate + ? (mutant H179N is not able to perform the whole reaction step); Escherichia coli [Schramek 2002]
- guanosine 5'-[gamma-thio]triphosphate + H2O -> dihydroneopterin 2',3'-cyclic phosphate + ?; Methanocaldococcus jannaschii [Grochowski 2007]

Metals and ions:
- no metals required; Comamonas sp., Escherichia coli [Cone 1974, Burg 1968]
- Fe2+ (dependent, contains 1 Fe2+ per protomer); Methanocaldococcus jannaschii [Grochowski 2007]
- K+ (activates); Serratia indica, Bacillus subtilis [Kohashi 1980, De Saizieu 1995]
- Li+ (activates); Serratia indica [Kohashi 1980]
- Mg2+ (activates); Escherichia coli, Rattus norvegicus, Comamonas sp. [Blau 1984, Schoedon 1992]
- Mn2+ (at 2 mM Mn2+ is able to restore MptA activity to a higher level than Fe2+, Mn2+ enzyme is not inactivated by exposure to oxygen); Methanocaldococcus jannaschii [Grochowski 2007]
- Mn2+ (required for activity of isozyme GCYH-1B); Bacillus subtilis, Neisseria gonorrhoeae [Sankaran 2009]
- Na+ (activates); Serratia indica [Kohashi 1980]
- Zn2+ (1 ion per active site); Rattus norvegicus [Maita 2004]
- Zn2+ (Zn2+-dependent enzyme); Neisseria gonorrhoeae [Paranagama 2017]
- Zn2+ (absolutely required, e.g. for activity and reconstitution of the denatured enzyme, 1 Zn2+ bound per subunit of the decameric enzyme); Homo sapiens [Suzuki 2004]
- Zn2+ (catalytically essential ion, complexed to 2 cysteine and 1 histidine residue); Escherichia coli [Bracher 2001]
- Zn2+ (essential for activity, coordinated to a His-side chain of the active site); Escherichia coli [Auerbach 2000]
- Zn2+ (essential for activity, coordinated to a His-side chain of the active site, mechanistic role); Homo sapiens [Auerbach 2000]
- Zn2+ (essential, bound to 2 Cys and 1 His); Rattus norvegicus [Maita 2002]
- Zn2+ (isozyme GCYH-1A is a Zn2+-dependent enzyme, isozyme GCYH-IB is expressed only under Zn2+-limiting conditions); Bacillus subtilis [Sankaran 2009]
- Zn2+ (required, wild-type enzyme contains 0.9 mol of Zn2+ per mol of enzyme subunit, while the zinc content of the mutant enzymes is reduced to below 0.2 Zn2+ per mol of enzyme subunit); Escherichia coli [Rebelo 2003]
- Zn2+ (the zinc ion is bound by residues Cys108, His111, and Cys179); Thermus thermophilus [Tanaka 2005]

Activators (+):
- GTP cyclohydrolase I is activated by phosphorylation with protein kinase C or A; Drosophila melanogaster [Bowling 2008]
- GTP-CH 1 mRNA and protein expression is unaltered by renal ischemia-reperfusion; Rattus norvegicus [Seujange 2008]
- S81 phosphorylation enhances GTPCH-1 enzyme activity; Homo sapiens [Li 2010]
- estrogen-triggered activation of GTP cyclohydrolase 1 gene expression, time course in transfected cells and mechanism, overview; Rattus norvegicus [Serova 2006]
- lipopolysaccharide application by injection increases enzyme expression in kidney, but not in liver and lung; Rattus norvegicus [Hung 2004]
- reduction in GTP-CH1 regulatory protein expression following proinflammatory stimulation is necessary for optimal GTP-CH1 activity; Mus musculus [Nandi 2008]
- 17beta-estradiol (can regulate GTPCH gene expression via transcriptional mechanisms); Rattus norvegicus [Serova 2006]
- GTPCH expression is regulated by inflammatory stimuli, in association with reduced expression of GTP cyclohydrolase feedback regulatory protein; Mus musculus [Tatham 2009]
- H2O2 (0.1 mM H2O2 is the optimum concentration for the activation of GTPCHI); Homo sapiens [Chavan 2009]
- interferon-gamma (GCH1 expression is strongly induced by a mixture of interleukin-1beta, tissue necrosis factor-alpha, and interferon-gamma released by microglia under brain-damaging conditions); Homo sapiens [Chiarini 2009]
- interleukin-1beta (GCH1 expression is strongly induced by a mixture of interleukin-1beta, tissue necrosis factor-alpha, and interferon-gamma released by microglia under brain-damaging conditions); Homo sapiens [Chiarini 2009]
- L-phenylalanine (feed-forward stimulation at subsaturating concentration of GTP mediated by GTP cyclohydrolase I feedback regulatory protein, i.e. GFRP); Rattus norvegicus [Yoneyama 2001]
- L-phenylalanine (feed-forward stimulation at subsaturating concentration of GTP mediated by GTP cyclohydrolase I feedback regulatory protein, i.e. GFRP, in complex with the enzyme, binding site structure); Rattus norvegicus [Maita 2002]
- L-phenylalanine (feedback regulation via L-phenylalanine); Homo sapiens [Chavan 2009]
- L-phenylalanine (stimulates the enzyme via mediation of GFRP which forms a complex with the enzyme); Rattus norvegicus [Maita 2004]
- lipolysaccharide (commercially isolated from Escherichia coli serotype 026:B6, activates and upregulates the enzyme in adipose tissue, but in cultured 3T3-L1 adipocytes lipolysaccharide addition only increases the enzyme expression level in presence of TNFalpha and interferon gamma, overview); Mus musculus [Fujiwara 2004]
- tissue necrosis factor-alpha (GCH1 expression is strongly induced by a mixture of interleukin-1beta, tissue necrosis factor-alpha, and interferon-gamma released by microglia under brain-damaging conditions); Homo sapiens [Chiarini 2009]

Inhibitors (-):
- GTP-CH1 activity can be inhibited by tetrahydrobiopterin through its protein-protein interactions with GTP-CH1 regulatory protein; Mus musculus [Nandi 2008]
- Mn2+ enzyme is not inactivated by exposure to oxygen; Methanocaldococcus jannaschii [Grochowski 2007]
- asymmetric dimethylarginine, ADMA, decreases GCH1 protein, but not mRNA concentrations, in pulmonary arterial endothelial cells because of the ubiquitination and proteasome-dependent degradation of GCH1. Overexpression of CHIP potentiates, whereas a CHIP U-box domain mutant attenuates, ADMA-induced GCH1 degradation and reductions in cellular BH4 concentrations. L-Arginine acts antagonistic and restores the activities; Ovis aries [Sun 2011]
- no inhibition by EGTA; Homo sapiens [Suzuki 2004]
- synthesis and inhibitory potential of 7-deazaguanine derivatives on GTPCH I, inhibitory mechanism, overview; Escherichia coli [Gibson 2004]
- the N-terminal peptide of mammalian GTP cyclohydrolase I is an autoinhibitory control element and contributes to binding the allosteric regulatory protein GFRP. The autoinhibitory peptide provides a molecular mechanism for physiological up-regulation of GTPCH activity; Rattus norvegicus [Higgins 2011]
- (6R)-L-erythro-5,6,7,8-tetrahydrobiopterin (i.e. BH4, feedback inhibition mediated by GTP cyclohydrolase I feedback regulatory protein, i.e. GFRP, in complex with the enzyme, binding site structure); Rattus norvegicus [Maita 2002]
- (6R)-L-erythro-5,6,7,8-tetrahydrobiopterin (i.e. BH4, feedback inhibition mediated by GTP cyclohydrolase I feedback regulatory protein, i.e. GFRP, inhibition is enhaced by dGTP); Rattus norvegicus [Yoneyama 2001]
- 2'-deoxy-GTP; Neisseria gonorrhoeae [Paranagama 2017]
- 2,4-Diamino-6-hydroxypyrimidine; Bos taurus, Mus musculus [Wang 2008b]
- 2,4-Diamino-6-hydroxypyrimidine (DAHP, the inhibition mechanism involves the GTP cyclohydrolase I feedback regulatory protein GFRP, overview, the inhibition is fully reversible by L-phenylalanine); Rattus norvegicus [Kolinsky 2004]
- 2,4-Diamino-6-hydroxypyrimidine (direct inhibitition at higher concentrations); Rattus norvegicus [Xie 1998]
- 7-deaza-GTP; Neisseria gonorrhoeae [Paranagama 2017]
- 7-methyl-GTP (36% inhibition at 2 mM GMP); Methanocaldococcus jannaschii [Grochowski 2007]
- 8-Aminoguanosine triphosphate; Homo sapiens [Blau 1986]
- 8-Azaguanine (43% inhibition at 2.9 mM); Escherichia coli [Gibson 2004]
- 8-ethoxycarbonyl-7-deazaguanine (78% inhibition at 2.9 mM); Escherichia coli [Gibson 2004]
- 8-methyl-7-deazaguanine (94% inhibition at 2.9 mM); Escherichia coli [Gibson 2004]
- 8-oxo-dGTP (competitive inhibition); Thermus thermophilus [Tanaka 2005]
- 8-oxo-GTP (competitive inhibition, binds tightly to the enzyme with higher affinity than GTP, structure and binding network, overview); Thermus thermophilus [Tanaka 2005]
- 8-oxo-GTP (competitive inhibitor); Plasmodium falciparum [Kuempornsin 2014]
- 8-oxo-GTP (competitive inhibitor. The inhibitor interacts with a conserved active site Cys149, and this residue is S-nitrosylated. Ki/Km: 0.022); Neisseria gonorrhoeae [Paranagama 2017]
- 8-trifluoromethyl-7-deazaguanine (17% inhibition at 2.9 mM); Escherichia coli [Gibson 2004]
- ADP (competitive inhibitor); Escherichia coli [Blau 1984]
- Al3+; Serratia indica [Kobashi 1976]
- ascorbate; Escherichia coli [Burg 1968]
- ATP; Escherichia coli, Drosophila melanogaster, Serratia indica [Ferre 1986, Weisberg 1986, Blau 1984, Yim 1976, Kobashi 1976]
- ATP (competitive inhibition); Thermus thermophilus [Tanaka 2005]
- ATP (competitive inhibitor); Escherichia coli [Blau 1984]
- Ca2+; Drosophila melanogaster, Geobacillus stearothermophilus, Streptomyces tubercidicus [Weisberg 1986, Blau 1984, Suzuki 1979, Yoo 1998]
- Ca2+ (no activity detected regardless of metal concentration); Bacillus subtilis [Sankaran 2009]
- caveolin-1 (overexpression of caveolin-1 inhibits GTPCH I activity); Mus musculus [Peterson 2009]
- Cd2+; Geobacillus stearothermophilus, Serratia indica, Mus musculus [Suzuki 1979, Kohashi 1980, Kobashi 1976, Cha 1991]
- Cd2+ (no activity detected regardless of metal concentration); Bacillus subtilis [Sankaran 2009]
- Co2+; Streptomyces tubercidicus [Yoo 1998]
- Co2+ (24% residual activity at 0.1 mM); Bacillus subtilis [Sankaran 2009]
- Co2+ (inhibition by elimination of the required metal-free GTP when present at high concentration with respect to the GTP concentration, overview); Homo sapiens [Suzuki 2004]
- Co3+ (no activity detected regardless of metal concentration); Bacillus subtilis [Sankaran 2009]
- CTP; Streptomyces tubercidicus [Yoo 1998]
- Cu2+; Escherichia coli, Geobacillus stearothermophilus, Rattus norvegicus, Serratia indica, Gallus gallus, Mus musculus, Streptomyces tubercidicus [Blau 1985, Blau 1984, Suzuki 1979, Kohashi 1980, Burg 1968, Cha 1991, Yoo 1998]
- Cu2+ (no activity detected regardless of metal concentration); Bacillus subtilis [Sankaran 2009]
- DAHP (non-competitive inhibitor); Drosophila melanogaster [Funderburk 2006]
- dGTP; Drosophila melanogaster, Escherichia coli [Blau 1984, Yim 1976]
- dGTP (28% inhibition at 2 mM GMP); Methanocaldococcus jannaschii [Grochowski 2007]
- dGTP (competitive inhibition); Thermus thermophilus [Tanaka 2005]
- dGTP (competitive inhibitor); Escherichia coli [Blau 1984]
- dihydrobiopterin (induction of feedback inhibition, binding site structure); Rattus norvegicus [Maita 2004]
- divalent cations; Drosophila melanogaster [Weisberg 1986]
- EDTA (no activity of GCYH-IB is observed in the presence of EDTA); Bacillus subtilis [Sankaran 2009]
- fapy-GMP (1 mM results in a 5fold reduction in activity); Methanocaldococcus jannaschii [Grochowski 2007]
- Fe2+; Escherichia coli, Streptomyces tubercidicus [Burg 1968, Yoo 1998]
- Fe2+ (75% residual activity at 1 mM); Bacillus subtilis [Sankaran 2009]
- Fe3+; Serratia indica [Blau 1985]
- Fe3+ (no activity detected regardless of metal concentration); Bacillus subtilis [Sankaran 2009]
- GDP; Drosophila melanogaster, Serratia indica, Streptomyces tubercidicus [Blau 1984, Kobashi 1976, Yoo 1998]
- GMP; Streptomyces tubercidicus [Yoo 1998]
- GMP (43% inhibition at 2 mM GMP); Methanocaldococcus jannaschii [Grochowski 2007]
- GTP (substrate inhibition above 0.1 mM); Solanum lycopersicum [Basset 2002]
- GTP (substrate inhibition above 0.2 mM); Drosophila melanogaster, Rattus norvegicus [Weisberg 1986, Blau 1985]
- GTP cyclohydrolase feedback regulatory protein (i.e. GFRP, GTP cyclohydrolase I, GTPCH-1, undergoes negative feedback regulation by its endproduct tetrahydrobiopterin via interaction with the GTP cyclohydrolase feedback regulatory protein, GFRP. GFRP binding increased the apparent Km of GTPCH-1, which also contributes to inhibition and increases the cooperativity of substrate binding in the wild-type but not the S81D mutant. GFRP both inhibits and stimulates GTPCH-1 activity in vitro depending on interactions with either tetrahydrobiopterin or phenylalanine. GTPCH-1 phosphorylation reduces its binding to GFRP); Homo sapiens [Li 2010]
- GTP cyclohydrolase I feedback regulatory protein GFRP (natural inhibitor, inhibition mechanism, in vitro inhibition together with 2,4-diamino-6-hydroxypyrimidine, the inhibition is fully reversible by L-phenylalanine, regulatory function in physiological feedback inhibition, overview); Rattus norvegicus [Kolinsky 2004]
- GTPCH feedback regulatory protein (GFRP, the allosteric regulatory protein GFRP triggers a noncompetitive attenuation of GTPCH activity, an allosteric effector is unnecessary for GFRP to influence GTPCH activity. GFRP-mediated allosteric regulation by small molecule effectors is indistinguishable for truncated mutant DELTA45-GTPCH and wild-type GTPCH); Rattus norvegicus [Higgins 2011]
- guanosine 5'-tetraphosphate; Escherichia coli [Blau 1984, Yim 1976]
- H2O2 (more than 0.3 mM H2O2 result in a decrease in activity of GTPCHI, the function of the GTP cyclohydrolase I/GTP cyclohydrolase I feedback regulatory protein complex is not affected by H2O2); Homo sapiens [Chavan 2009]
- Hg2+; Escherichia coli, Geobacillus stearothermophilus, Serratia indica, Gallus gallus, Mus musculus [Blau 1985, Blau 1984, Suzuki 1979, Kohashi 1980, Kobashi 1976, Burg 1968, Cha 1991]
- ITP; Drosophila melanogaster [Weisberg 1986]
- K+; Streptomyces tubercidicus [Yoo 1998]
- KCl; Drosophila melanogaster [Weisberg 1986]
- KCl (high salt (1 M KCl) diminishes the activity of the enzyme); Plasmodium falciparum [Kuempornsin 2014]
- L-erythro-5,6,7,8-tetrahydrobiopterin; Homo sapiens [Blau 1986]
- L-erythro-5,6,7,8-tetrahydrobiopterin (L-phenylalanine reverses inhibition; with help of feedback regulatory protein); Rattus norvegicus [Yoneyama 1997, Milstien 1996]
- L-erythro-5,6,7,8-tetrahydrobiopterin (UTP reduces inhibition); Escherichia coli [Schoedon 1992]
- L-erythro-5,6,7,8-tetrahydrobiopterin (indirect inhibition of 2,4-diamino-6-hydroxypyrimidine at lower concentrations with the help of feedback regulatory protein); Rattus norvegicus [Xie 1998]
- L-erythro-7,8-dihydrobiopterin; Homo sapiens [Blau 1986]
- L-Sepiapterin; Homo sapiens [Blau 1986]
- Mg2+; Drosophila melanogaster, Lactiplantibacillus plantarum, Rattus norvegicus, Mus musculus, Streptomyces tubercidicus, Bacillus subtilis [Weisberg 1986, Blau 1985, Blau 1984, Cha 1991, Yoo 1998, De Saizieu 1995]
- Mg2+ (43% residual activity at 0.1 mM); Bacillus subtilis [Sankaran 2009]
- Mg2+ (inhibition by elimination of the required metal-free GTP when present at high concentration with respect to the GTP concentration, formation of Mg-GTP, overview); Homo sapiens [Suzuki 2004]
- Mn2+; Drosophila melanogaster, Escherichia coli, Streptomyces tubercidicus [Weisberg 1986, Burg 1968, Yoo 1998]
- Mn2+ (inhibition by elimination of the required metal-free GTP when present at high concentration with respect to the GTP concentration, overview); Homo sapiens [Suzuki 2004]
- N-acetyl-serotonin; Bos taurus, Mus musculus [Wang 2008b]
- Na+; Streptomyces tubercidicus [Yoo 1998]
- NaCl; Drosophila melanogaster [Weisberg 1986]
- Ni2+; Streptomyces tubercidicus [Yoo 1998]
- Ni2+ (9.8% residual activity at 0.1 mM); Bacillus subtilis [Sankaran 2009]
- oxygen; Methanocaldococcus jannaschii [Grochowski 2007]
- p-chloromercuribenzoate; Serratia indica [Kobashi 1976]
- Pb2+; Geobacillus stearothermophilus [Suzuki 1979]
- PO43-; Escherichia coli [Blau 1985, Yim 1976]
- PO43- (uncompetitive inhibitor); Escherichia coli [Blau 1984]
- Sn2+; Geobacillus stearothermophilus, Mus musculus [Suzuki 1979, Cha 1991]
- SO42-; Serratia indica [Kobashi 1976]
- Sr2+; Geobacillus stearothermophilus [Suzuki 1979]
- streptozotocin the expression of GCH-I is decreased by streptozotocin treatment (60 mg/kg iv, 7 weeks); Rattus norvegicus [Wenzel 2008]
- tetrahydrobiopterin; Drosophila melanogaster [Bowling 2008]
- tetrahydrobiopterin (BH4, can limit its own synthesis by triggering decameric GTPCH to assemble in an inhibitory complex with two GTPCH feedback regulatory protein, GFRP, pentamers); Rattus norvegicus [Higgins 2011]

References:
[Schoedon 1987] Schoedon, G.; Curtis, H.C.; Niederwieser, A. Localization of GTP cyclohydrolase I in human peripheral blood smears using a specific monoclonal antibody and an immune-alkaline phosphatase labeling technique (1987), Biochem. Biophys. Res. Commun., 148, 1232-1236.
[Ferre 1986] Ferre, J.; Yim, J.J.; Jacobson, K.B. Purification of guanosine triphosphate cyclohydrolase I from Escherichia coli. The use of competitive inhibitors versus substrate as ligands in affinity chromatography (1986), J. Chromatogr., 357, 283-292.
[Sawada 1986] Sawada, M.; Horikoshi, T.; Masada, M.; Akino, M.; Sugimoto, T.M.; Matsuura, S.; Nagatsu, T. A sensitive assay of GTP cyclohydrolase I activity in rat and human tissues using radioimmunoassay of neopterin (1986), Anal. Biochem., 154, 361-366.
[Blau 1986] Blau, N.; Niederwieser, A. The application of 8-aminoguanosine triphosphate, a new inhibitor of GTP cyclohydrolase I, to the purification of the enzyme from human liver (1986), Biochim. Biophys. Acta, 880, 26-31.
[Weisberg 1986] Weisberg, E.P.; O'Donnell, J.M. Purification and characterization of GTP cyclohydrolase I from Drosophila melanogaster (1986), J. Biol. Chem., 261, 1453-1458.
[Blau 1985] Blau, N.; Niederwieser, A. GTP-cyclohydrolases: a review (1985), J. Clin. Chem. Clin. Biochem., 23, 169-176.
[Blau 1984] Blau, N.; Niederwieser, A. GTP-cyclohydrolases: mini-review (1984), Biochem. Clin. Aspects Pteridines, 3, 77-92.
[Ferre 1984] Ferre, J.; Jacobson, K.B. Formation of beta,gamma-methylene-7,8-dihydroneopterin 3-triphosphate from beta,gamma-methyleneguanosine 5-triphosphate by GTP cyclohydrolase I of Escherichia coli (1984), Arch. Biochem. Biophys., 233, 475-480.
[Suzuki 1979] Suzuki, Y.; Yasui, T.; Abe, S. Occurrence of GTP cyclohydrolase I in Bacillus stearothermophilus (1979), J. Biochem., 86, 1679-1685.
[Yim 1976] Yim, J.J.; Brown, G.M. Characteristics of guanosine triphosphate cyclohydrolase I purified from Escherichia coli (1976), J. Biol. Chem., 251, 5087-5094.
[Kohashi 1980] Kohashi, M.; Itadani, T.; Iwai, K. Purification and characterization of guanosine triphosphate cyclohydrolase from Serratia indica (1980), Agric. Biol. Chem., 44, 271-278.
[Kobashi 1976] Kobashi, M.; Hariu, H.; Iwai, K. Some properties of GTP cyclohydrolase from Serratia indica and the pterin product by its enzymatic reaction (1976), Agric. Biol. Chem., 40, 1597-1603.
[Cone 1974] Cone, J.E.; Plowman, J.; Guroff, G. Purification and properties of guanosine triphosphate cyclohydrolase and a stimulating protein from Comamonas sp. (ATCC 11299a) (1974), J. Biol. Chem., 249, 5551-5558.
[Burg 1968] Burg, A.W.; Brown, G.M. The biosynthesis of folic acid. 8. Purification and properties of the enzyme that catalyzes the production of formate from carbon atom 8 of guanosine triphosphate (1968), J. Biol. Chem., 243, 2349-2358.
[Sohta 1997] Sohta, Y.; Ohta, T.; Masada, M. Purification and some properties of GTP cyclohydrolase I from spinach leaves (1997), Biosci. Biotechnol. Biochem., 61, 1081-1085.
[Hatakeyama 1992] Hatakeyama, K.; Harada, T.; Kagamiyama, H. IMP dehydrogenase inhibitors reduce intracellular tetrahydrobiopterin levels through reduction of intracellular GTP levels (1992), J. Biol. Chem., 267, 20734-20739.
[Xie 1998] Xie, L.; Smith, J.A.; Gross, S.S. GTP cyclohydrolase I inhibition by the prototypic inhibitor 2,4-diamino-6-hydroxypyrimidine (1998), J. Biol. Chem., 273, 21091-21098.
[Yoneyama 1997] Yoneyama, T.; Brewers, J.M.; Hatakeyama, K. GTP cyclohydrolase I feedback regulatory protein is a pentamer of identical subunits (1997), J. Biol. Chem., 272, 9690-9696.
[Milstien 1996] Milstien, S.; Jaffe, H.; Kowlessu, D.; Bonner, T.I. Purification and cloning of the GTP cyclohydrolase I feedback regulatory protein, GFRP (1996), J. Biol. Chem., 271, 19743-19751.
[Cha 1991] Cha, K.W.; Jacobson, K.B.; Yim, J.J. Isolation and characterization of GTP cyclohydrolase I from mouse liver. Comparison of normal and the hph-1 mutant (1991), J. Biol. Chem., 266, 12294-12300.
[Sakamoto 1996] Sakamoto, H.; Fujita, K.; Idegame, M.; Teradaira, R.; Kuzuya, H. Different complex forms of human liver GTP cyclohydrolase I (1996), Biogenic Amines, 12, 55-67.
[Yoo 1998] Yoo, J.C.; Han, J.M.; Ko, O.H.; Bang, H.J. Purification and characterization of GTP cyclohydrolase I from Streptomyces tubercidicus, a producer of tubercidin (1998), Arch. Pharm. Res., 21, 692-697.
[Suzuki 1999] Suzuki, T.; Ohye, T.; Inagaki, H.; Nagatsu, T.; Ichinose, H. Characterization of wild-type and mutants of recombinant human GTP-cyclohydrolase I: Relationship to etiology of dopa-responsive dystonia (1999), J. Neurochem., 73, 2510-2516.
[Schmid 1992] Schmid, C.; Ladenstein, R.; Luecke, H.; Huber, R.; Bacher, A. Crystallization and preliminary crystallographic characterization of GTP cyclohydrolase I from Escherichia coli (1992), J. Mol. Biol., 226, 1279-1281.
[De Saizieu 1995] De Saizieu, A.; Vankan, P.; van Loon, A.P.G.M. Enzymic characterization of Bacillus subtilis GTP cyclohydrolase I. Evidence for a chemical dephosphorylation of dihydroneopterin triphosphate (1995), Biochem. J., 306, 371-377.
[Hattori 1993] Hattori, Y.; Gross, S.S. GTP cyclohydrolase I mRNA is induced by LPS in vascular smooth muscle: Characterization, sequence and relationship to nitric oxide synthase (1993), Biochem. Biophys. Res. Commun., 195, 435-441.
[Schoedon 1992] Schoedon, G.; Redweik, U.; Frank, G.; Cotton, R.G.H.; Blau, N. Allosteric characteristics of GTP cyclohydrolase I from Escherichia coli (1992), Eur. J. Biochem., 210, 561-568.
[Bracher 2001] Bracher, A.; Schramek, N.; Bacher, A. Biosynthesis of pteridines. Stopped-flow kinetic analysis of GTP cyclohydrolase I (2001), Biochemistry, 40, 7896-7902.
[Suzuki 2004] Suzuki, T.; Kurita, H.; Ichinose, H. GTP cyclohydrolase I utilizes metal-free GTP as its substrate (2004), Eur. J. Biochem., 271, 349-355.
[Lee 2002] Lee, S.; Ahn, C.; Park, E.; Hwang, D.S.; Yim, J. Biochemical characterization of oligomerization of Escherichia coli GTP cyclohydrolase I (2002), J. Biochem. Mol. Biol., 35, 255-261.
[Maita 2004] Maita, N.; Hatakeyama, K.; Okada, K.; Hakoshima, T. Structural basis of biopterin-induced inhibition of GTP cyclohydrolase I by GFRP, its feedback regulatory proteins (2004), J. Biol. Chem., 279, 51534-51540.
[Schramek 2002] Schramek, N.; Bracher, A.; Fischer, M.; Auerbach, G.; Nar, H.; Huber, R.; Bacher, A. Reaction mechanism of GTP cyclohydrolase I: single turnover experiments using a kinetically competent reaction intermediate (2002), J. Mol. Biol., 316, 829-837.
[Rebelo 2003] Rebelo, J.; Auerbach, G.; Bader, G.; Bracher, A.; Nar, H.; Hosl, C.; Schramek, N.; Kaiser, J.; Bacher, A.; Huber, R.; Fischer, M. Biosynthesis of pteridines. Reaction mechanism of GTP cyclohydrolase I (2003), J. Mol. Biol., 326, 503-516.
[Auerbach 2000] Auerbach, G.; Herrmann, A.; Bracher, A.; Bader, G.; Gutlich, M.; Fischer, M.; Neukamm, M.; Garrido-Franco, M.; Richardson, J.; Nar, H.; Huber, R.; Bacher, A. Zinc plays a key role in human and bacterial GTP cyclohydrolase I (2000), Proc. Natl. Acad. Sci. USA, 97, 13567-13572.
[Maita 2002] Maita, N.; Okada, K.; Hatakeyama, K.; Hakoshima, T. Crystal structure of the stimulatory complex of GTP cyclohydrolase I and its feedback regulatory protein GFRP (2002), Proc. Natl. Acad. Sci. USA, 99, 1212-1217.
[He 2004] He, A.; Simpson, D.R.; Daniels, L.; Rosazza, J.P. Cloning, expression, purification, and characterization of Nocardia sp. GTP cyclohydrolase I (2004), Protein Expr. Purif., 35, 171-180.
[Yoneyama 2001] Yoneyama, T.; Hatakeyama, K. Ligand binding to the inhibitory and stimulatory GTP cyclohydrolase I/GTP cyclohydrolase I feedback regulatory protein complexes (2001), Protein Sci., 10, 871-878.
[Basset 2002] Basset, G.; Quinlivan, E.P.; Ziemak, M.J.; Diaz de la garza, R.; Fischer, M.; Schiffmann, S.; Bacher, A.; Gregory II, J.F.; Hanson, A.D. Folate synthesis in plants: the first step of the pterin branch is mediated by a unique bimodular GTP cyclohydrolase I (2002), Proc. Natl. Acad. Sci. USA, 99, 12489-12494.
[Hung 2004] Hung, Y.C.; Tsai, P.S.; Huang, C.J.; Yang, S.; Skimming, J.W.; Hsieh, M.C. Change in expression of the guanosine triphosphate cyclohydrolase I in LPS-stimulated rats is tissue specific (2004), Acta Anaesthesiol. Taiwan., 42, 23-31.
[Fujiwara 2004] Fujiwara, K.; Mori, K.; Kaneko, Y.S.; Nakashima, A.; Nagasaka, A.; Itoh, M.; Ota, A. Tetrahydrobiopterin biosynthesis in white and brown adipose tissues is enhanced following intraperitoneal administration of bacterial lipopolysaccharide (2004), Biochim. Biophys. Acta, 1670, 181-198.
[Christensen 2005] Christensen, R.; Alhonen, L.; Wahlfors, J.; Jakobsen, M.; Jensen, T.G. Characterization of transgenic mice with the expression of phenylalanine hydroxylase and GTP cyclohydrolase I in the skin (2005), Exp. Dermatol., 14, 535-542.
[Futahashi 2006] Futahashi, R.; Fujiwara, H. Expression of one isoform of GTP cyclohydrolase I coincides with the larval black markings of the swallowtail butterfly, Papilio xuthus (2006), Insect Biochem. Mol. Biol., 36, 63-70.
[Tanaka 2005] Tanaka, Y.; Nakagawa, N.; Kuramitsu, S.; Yokoyama, S.; Masui, R. Novel reaction mechanism of GTP cyclohydrolase I. High-resolution X-ray crystallography of Thermus thermophilus HB8 enzyme complexed with a transition state analogue, the 8-oxoguanine derivative (2005), J. Biochem., 138, 263-275.
[Kolinsky 2004] Kolinsky, M.A.; Gross, S.S. The mechanism of potent GTP cyclohydrolase I inhibition by 2,4-diamino-6-hydroxypyrimidine: requirement of the GTP cyclohydrolase I feedback regulatory protein (2004), J. Biol. Chem., 279, 40677-40682.
[Serova 2006] Serova, L.I.; Filipenko, M.; Schilt, N.; Veerasirikul, M.; Sabban, E.L. Estrogen-triggered activation of GTP cyclohydrolase 1 gene expression: Role of estrogen receptor subtypes and interaction with cyclic AMP (2006), Neuroscience, 140, 1253-1263.
[Gibson 2004] Gibson, C.L.; La Rosa, S.; Ohta, K.; Boyle, P.H.; Leurquin, F.; Lemacon, A.; Suckling, C.J. The synthesis of 7-deazaguanines as potential inhibitors of guanosine triphosphate cyclohydrolase I (2004), Tetrahedron, 60, 943-959.
[Seujange 2008] Seujange, Y.; Eiam-Ong, S.; Tirawatnapong, T.; Eiam-Ong, S. Role of angiotensin II on dihydrofolate reductase, GTP-cyclohydrolase 1 and nitric oxide synthase expressions in renal ischemia-reperfusion (2008), Am. J. Nephrol., 28, 692-700.
[Grochowski 2007] Grochowski, L.L.; Xu, H.; Leung, K.; White, R.H. Characterization of an Fe(2+)-dependent archaeal-specific GTP cyclohydrolase, MptA, from Methanocaldococcus jannaschii (2007), Biochemistry, 46, 6658-6667.
[Eells 2006] Eells, J.B.; Misler, J.A.; Nikodem, V.M. Reduced tyrosine hydroxylase and GTP cyclohydrolase mRNA expression, tyrosine hydroxylase activity, and associated neurochemical alterations in Nurr1-null heterozygous mice (2006), Brain Res. Bull., 70, 186-195.
[Liao 2007] Liao, S.J.; Lin, L.; Zeng, J.S.; Huang, R.X.; Channon, K.M.; Chen, A.F. Endothelium-targeted transgenic GTP-cyclohydrolase I overexpression inhibits neointima formation in mouse carotid artery (2007), Clin. Exp. Pharmacol. Physiol., 34, 1260-1266.
[Funderburk 2006] Funderburk, C.D.; Bowling, K.M.; Xu, D.; Huang, Z.; ODonnell, J.M. A typical N-terminal extensions confer novel regulatory properties on GTP cyclohydrolase isoforms in Drosophila melanogaster (2006), J. Biol. Chem., 281, 33302-33312.
[Zhang 2007] Zhang, L.; Rao, F.; Zhang, K.; Khandrika, S.; Das, M.; Vaingankar, S.M.; Bao, X.; Rana, B.K.; Smith, D.W.; Wessel, J.; Salem, R.M.; Rodriguez-Flores, J.L.; Mahata, S.K.; Schork, N.J.; Ziegler, M.G.; OConnor, D.T. Discovery of common human genetic variants of GTP cyclohydrolase 1 (GCH1) governing nitric oxide, autonomic activity, and cardiovascular risk (2007), J. Clin. Invest., 117, 2658-2671.
[Wenzel 2008] Wenzel, P.; Schulz, E.; Oelze, M.; Mueller, J.; Schuhmacher, S.; Alhamdani, M.S.; Debrezion, J.; Hortmann, M.; Reifenberg, K.; Fleming, I.; Muenzel, T.; Daiber, A. AT1-receptor blockade by telmisartan upregulates GTP-cyclohydrolase I and protects eNOS in diabetic rats (2008), Free Radic. Biol. Med., 45, 619-626.
[Wang 2008b] Wang, S.; Xu, J.; Song, P.; Wu, Y.; Zhang, J.; Chul Choi, H.; Zou, M.H. Acute inhibition of guanosine triphosphate cyclohydrolase 1 uncouples endothelial nitric oxide synthase and elevates blood pressure (2008), Hypertension, 52, 484-490.
[Peterson 2009] Peterson, T.E.; dUscio, L.V.; Cao, S.; Wang, X.L.; Katusic, Z.S. Guanosine triphosphate cyclohydrolase I expression and enzymatic activity are present in caveolae of endothelial cells (2009), Hypertension, 53, 189-195.
[Phillips 2008] Phillips, G.; El Yacoubi, B.; Lyons, B.; Alvarez, S.; Iwata-Reuyl, D.; de Crecy-Lagard, V. Biosynthesis of 7-deazaguanosine-modified tRNA nucleosides: a new role for GTP cyclohydrolase I (2008), J. Bacteriol., 190, 7876-7884.
[Bowling 2008] Bowling, K.M.; Huang, Z.; Xu, D.; Ferdousy, F.; Funderburk, C.D.; Karnik, N.; Neckameyer, W.; O'Donnell, J.M. Direct binding of GTP cyclohydrolase and tyrosine hydroxylase: regulatory interactions between key enzymes in dopamine biosynthesis (2008), J. Biol. Chem., 283, 31449-31459.
[Tatham 2009] Tatham, A.L.; Crabtree, M.J.; Warrick, N.; Cai, S.; Alp, N.J.; Channon, K.M. GTP cyclohydrolase I expression, protein, and activity determine intracellular tetrahydrobiopterin levels, independent of GTP cyclohydrolase feedback regulatory protein expression (2009), J. Biol. Chem., 284, 13660-13668.
[Chavan 2009] Chavan, B.; Beazley, W.; Wood, J.M.; Rokos, H.; Ichinose, H.; Schallreuter, K.U. H2O2 increases de novo synthesis of (6R)-L-erythro-5,6,7,8-tetrahydrobiopterin via GTP cyclohydrolase I and its feedback regulatory protein in vitiligo (2009), J. Inherit. Metab. Dis., 32, 86-94.
[Chiarini 2009] Chiarini, A.; Armato, U.; Pacchiana, R.; Dal Pra, I. Proteomic analysis of GTP cyclohydrolase 1 multiprotein complexes in cultured normal adult human astrocytes under both basal and cytokine-activated conditions (2009), Proteomics, 9, 1850-1860.
[Nandi 2008] Nandi, M.; Kelly, P.; Vallance, P.; Leiper, J. Over-expression of GTP-cyclohydrolase 1 feedback regulatory protein attenuates LPS and cytokine-stimulated nitric oxide production (2008), Vasc. Med., 13, 29-36.
[Du 2009b] Du, J.; Xu, H.; Wei, N.; Wakim, B.; Halligan, B.; Pritchard, K.A.; Shi, Y. Identification of proteins interacting with GTP cyclohydrolase I (2009), Biochem. Biophys. Res. Commun., 385, 143-147.
[Sankaran 2009] Sankaran, B.; Bonnett, S.A.; Shah, K.; Gabriel, S.; Reddy, R.; Schimmel, P.; Rodionov, D.A.; de Crecy-Lagard, V.; Helmann, J.D.; Iwata-Reuyl, D.; Swairjo, M.A. Zinc-independent folate biosynthesis: genetic, biochemical, and structural investigations reveal new metal dependence for GTP cyclohydrolase IB (2009), J. Bacteriol., 191, 6936-6949.
[Sun 2011] Sun, X.; Fratz, S.; Sharma, S.; Hou, Y.; Rafikov, R.; Kumar, S.; Rehmani, I.; Tian, J.; Smith, A.; Schreiber, C.; Reiser, J.; Naumann, S.; Haag, S.; Hess, J.; Catravas, J.D.; Patterson, C.; Fineman, J.R.; Black, S.M. C-terminus of heat shock protein 70-interacting protein-dependent GTP cyclohydrolase I degradation in lambs with increased pulmonary blood flow (2011), Am. J. Respir. Cell Mol. Biol., 45, 163-171.
[Li 2010] Li, L.; Rezvan, A.; Salerno, J.; Husain, A.; Kwon, K.; Jo, H.; Harrison, D.; Chen, W. GTP cyclohydrolase I phosphorylation and interaction with GTP cyclohydrolase feedback regulatory protein provide novel regulation of endothelial tetrahydrobiopterin and nitric oxide (2010), Circ. Res., 106, 328-336.
[Higgins 2011] Higgins, C.E.; Gross, S.S. The N-terminal peptide of mammalian GTP cyclohydrolase I is an autoinhibitory control element and contributes to binding the allosteric regulatory protein GFRP (2011), J. Biol. Chem., 286, 11919-11928.
[Kuempornsin 2014] Kuempornsin, K.; Kotanan, N.; Chobson, P.; Kochakarn, T.; Jirawatcharadech, P.; Jaru-ampornpan, P.; Yuthavong, Y.; Chookajorn, T. Biochemical and functional characterization of Plasmodium falciparum GTP cyclohydrolase I (2014), Malar. J., 13, 150.
[Paranagama 2017] Paranagama, N.; Bonnett, S.A.; Alvarez, J.; Luthra, A.; Stec, B.; Gustafson, A.; Iwata-Reuyl, D.; Swairjo, M.A. Mechanism and catalytic strategy of the prokaryotic-specific GTP cyclohydrolase-IB (2017), Biochem. J., 474, 1017-1039 .